Data on one enzyme class from the literature (BRENDA)
Reaction: dTDP-alpha-D-fucopyranose + NAD(P)+ = dTDP-4-dehydro-6-deoxy-alpha-D-glucose + NAD(P)H + H+

Wang, Q.; Ding, P.; Perepelov, A.V.; Xu, Y.; Wang, Y.; Knirel, Y.A.; Wang, L.; Feng, L. Characterization of the dTDP-D-fucofuranose biosynthetic pathway in Escherichia coli O52 (2008), Mol. Microbiol., 70, 1358-1367.
Organisms: Escherichia coli, Escherichia coli O52
Natural substrates and products: dTDP-alpha-D-fucopyranose + NADP+ -> dTDP-4-dehydro-6-deoxy-alpha-D-glucose + NADPH + H+ (the enzyme is involved in the dTDP-D-fucofuranose biosynthetic pathway) [Escherichia coli, Escherichia coli O52]
Substrates and products: dTDP-alpha-D-fucopyranose + NADH + H+ -> dTDP-4-dehydro-6-deoxy-alpha-D-glucose + NAD+ (NADH is a better cofactor than NADPH. kcat/Km for NADH is 4.2fold higher compared to the value for NADPH) [Escherichia coli, Escherichia coli O52]; dTDP-alpha-D-fucopyranose + NADPH + H+ -> dTDP-4-dehydro-6-deoxy-alpha-D-glucose + NADP+ (NADH is a better cofactor than NADPH. kcat/Km for NADH is 4.2fold higher compared to the value for NADPH) [Escherichia coli, Escherichia coli O52]
Cofactors: NADH (NADH is a better cofactor than NADPH. kcat/Km for NADH is 4.2fold higher compared to the value for NADPH) [Escherichia coli]; NADPH (NADH is a better cofactor than NADPH. kcat/Km for NADH is 4.2fold higher compared to the value for NADPH) [Escherichia coli]
Metals and ions: Fcf1 is a divalent cation-independent enzyme [Escherichia coli]
Inhibitors (-): Co2+ (5 mM, 11% inhibition) [Escherichia coli]; Cu2+ (5 mM, 88% inhibition) [Escherichia coli]
KM: 0.38 mM for dTDP-4-dehydro-6-deoxy-alpha-D-glucose (37°C, pH 7.4) [Escherichia coli]; 0.84 mM for NADH (37°C, pH 7.4) [Escherichia coli]; 0.89 mM for NADPH (37°C, pH 7.4) [Escherichia coli]
kcat: 2.78 s-1 for dTDP-4-dehydro-6-deoxy-alpha-D-glucose (37°C, pH 7.4) [Escherichia coli]; 6.76 s-1 for NADPH (37°C, pH 7.4) [Escherichia coli]; 26.67 s-1 for NADH (37°C, pH 7.4) [Escherichia coli]
kcat/KM: 7.4 mM-1 s-1 for dTDP-4-dehydro-6-deoxy-alpha-D-glucose (37°C, pH 7.4) [Escherichia coli]; 7.6 mM-1 s-1 for NADPH (37°C, pH 7.4) [Escherichia coli]; 31.75 mM-1 s-1 for NADH (37°C, pH 7.4) [Escherichia coli]
Function: malfunction (mutant strains H1862 lacking fcf1. The mutant strain produces semirough lipopolysaccharide with only one O unit attached to the core-lipid A moiety while the wild type strain produces normal lipopolysaccharide. The result indicates that fcf1 is required for the synthesis of the O-antigen in Escherichia coli O52) [Escherichia coli]; physiological function (the enzyme is involved in the biosynthesis of dTDP-D-fucofuranose, a component of the Escherichia coli O52 O-antigen) [Escherichia coli]
Subunits: x * 40700, His6-tagged fusion protein, SDS-PAGE [Escherichia coli]
Molecular weight: 40700 Da (x * 40700, His6-tagged fusion protein, SDS-PAGE) [Escherichia coli]
pH optimum: 7.4 (assay at) [Escherichia coli]
Temperature optimum: 15-37 °C [Escherichia coli]
Temperature range: 4-50 °C (4°C: 47% of maximal activity, 50°C: 36% of maximal activity) [Escherichia coli]
Storage: -20°C, in 50% glycerol, stable for at least 5 months [Escherichia coli]
Cloning: overexpression in Escherichia coli BL21 [Escherichia coli]
Purification: His6-tagged fusion protein [Escherichia coli]

Enzyme: EC 1.1.1.B28: dTDP-4-dehydro-6-deoxyglucose reductase [NAD(P)H].
Class: Oxidoreductases > Acting on the CH-OH group of donors > With NAD+ or NADP+ as acceptor
Synonyms: dTDP-6-deoxy-D-xylo-hex-4-ulopyranose reductase, Fcf1
BRENDA pathways: dTDPLrhamnose biosynthesis
KEGG pathways: Biosynthesis of secondary metabolites; Polyketide sugar unit biosynthesis
MetaCyc pathways: dTDP-beta-D-fucofuranose biosynthesis; superpathway of dTDP-glucose-derived O-antigen building blocks biosynthesis
Wang 2008, Names used: dTDP-6-deoxy-D-xylo-hex-4-ulopyranose reductase [Escherichia coli]; Fcf1 [Escherichia coli]